iEcolC_1368: Unassigned
Organism: Escherichia coli ATCC 8739
27 reactions and 34 genes.

reaction | equation | compartment | EC | gene rule | PMID
Aconitate isomerase (spontaneous) | Trans-Aconitate <=> Cis-Aconitate | cytosol | 5.3.3.7 | none (spontaneous) | -
Trans-aconitate methyltransferase | Trans-Aconitate + S-Adenosyl-L-methionine => E-3-carboxy-2-pentenedioate 6-methyl ester + S-Adenosyl-L-homocysteine | cytosol | 2.1.1.144 | EcolC_2139 | -
Apolipoprotein N-acyltransferase (phosphatidylethanolamine, periplasm) | Applipoprotein + Phosphatidylethanolamine (dihexadecanoyl, n-C16:0) => 2-Acyl-sn-glycero-3-phosphoethanolamine (n-C16:0) + Lipoprotein | periplasm | - | EcolC_2988 and EcolC_1954 | -
Apolipoprotein N-acyltransferase (phosphatidylglycerol, periplasm) | Applipoprotein + Phosphatidylglycerol (dihexadecanoyl, n-C16:0) => 2-Acyl-sn-glycero-3-phosphoglycerol (n-C16:0) + Lipoprotein | periplasm | - | EcolC_2988 and EcolC_1954 | -
Choline dehydrogenase | Choline + Nicotinamide adenine dinucleotide => Betaine aldehyde + H+ + Nicotinamide adenine dinucleotide - reduced | cytosol | 1.1.1.1 | EcolC_3312 | -
Betaine-aldehyde dehydrogenase | Betaine aldehyde + H2O + Nicotinamide adenine dinucleotide => Glycine betaine + 2 H+ + Nicotinamide adenine dinucleotide - reduced | cytosol | 1.2.1.8 | EcolC_3311 | -
Betaine-aldehyde dehydrogenase | Betaine aldehyde + H2O + Nicotinamide adenine dinucleotide phosphate => Glycine betaine + 2 H+ + Nicotinamide adenine dinucleotide phosphate - reduced | cytosol | 1.2.1.8 | EcolC_3311 | -
Catalase | 2 Hydrogen peroxide => 2 H2O + O2 | cytosol | 1.11.1.21, 1.11.1.6 | EcolC_1900 or EcolC_4073 | - Closed in the default model.
Carbamate kinase | ATP + CO2 + Ammonium <=> ADP + Carbamoyl phosphate + 2 H+ | cytosol | 2.7.2.2 | EcolC_3101 or EcolC_3300 or EcolC_0834 | -
Cyanide sulfurtransferase | Hydrogen cyanide + Thiosulfate => H+ + Sulfite + Thiocyanate | cytosol | 2.8.1.1 | EcolC_0289 | -
DsbA protein reoxidation reaction (aerobic) | Periplasmic protein disulfide isomerase I (reduced) [periplasm] + Ubiquinone-8 [cytosol] => Periplasmic protein disulfide isomerase I (oxidized) [periplasm] + Ubiquinol-8 [cytosol] | several | - | EcolC_4155 and EcolC_2440 | -
DsbA protein reoxidation reaction (anaerobic) | Periplasmic protein disulfide isomerase I (reduced) [periplasm] + Menaquinone 8 [cytosol] => Periplasmic protein disulfide isomerase I (oxidized) [periplasm] + Menaquinol 8 [cytosol] | several | - | EcolC_4155 and EcolC_2440 | -
DsbC:glutathione thiotransferase | Protein disulfide isomerase II (oxidized) + 2 Reduced glutathione => Protein disulfide isomerase II (reduced) + Oxidized glutathione | periplasm | - | EcolC_0816 | -
DsbD reductase | Fused thiol:disulfide interchange protein (oxidized) + Reduced thioredoxin => Fused thiol:disulfide interchange protein (reduced) + Oxidized thioredoxin | cytosol | - | (EcolC_3876 and EcolC_1095) or (EcolC_3876 and EcolC_4222) | -
DsbG:glutathione thiotransferase | Periplasmic disulfide isomerase/thiol-disulphide oxidase (oxidized) + 2 Reduced glutathione => Periplasmic disulfide isomerase/thiol-disulphide oxidase (reduced) + Oxidized glutathione | periplasm | - | EcolC_3039 | -
Flavodoxin reductase (NADPH) | 2 Flavodoxin semi oxidized + Nicotinamide adenine dinucleotide phosphate - reduced => 2 Flavodoxin reduced + H+ + Nicotinamide adenine dinucleotide phosphate | cytosol | - | (EcolC_2972 and EcolC_4094) or (EcolC_0814 and EcolC_4094) | -
Glutaredoxin reductase | Glutaredoxin (oxidized) + 2 Reduced glutathione => Glutaredoxin (reduced) + Oxidized glutathione | cytosol | 1.8.4.2 | EcolC_2536 or EcolC_0098 or EcolC_1975 or EcolC_2747 | -
Glutathione peridoxase | 2 Reduced glutathione + Hydrogen peroxide => Oxidized glutathione + 2 H2O | cytosol | 1.11.1.9 | EcolC_1921 | -
HCO3 equilibration reaction | CO2 + H2O <=> H+ + Bicarbonate | cytosol | 4.2.1.1 | EcolC_3533 or EcolC_3286 | -
Oxamate transcarbamoylase | Oxalureate + Phosphate => Carbamoyl phosphate + Oxamate | cytosol | 2.1.3.5 | - | -
Phosphonate hydrogenase (periplasm) | H2O + Phosphonate => Hydrogen + Phosphate | periplasm | - | EcolC_3249 | -
Selenophosphate synthase | ATP + H2O + Selenide => AMP + Phosphate + Selenophosphate | cytosol | 2.7.9.3 | EcolC_1868 | -
Superoxide dismutase | 2 H+ + 2 Superoxide anion => Hydrogen peroxide + O2 | cytosol | 1.15.1.1 | EcolC_4109 or EcolC_1973 | - Closed in the default model.
Superoxide dismutase | 2 H+ + 2 Superoxide anion => Hydrogen peroxide + O2 | periplasm | 1.15.1.1 | EcolC_1983 | - Closed in the default model.
Hydrogen peroxide reductase (thioredoxin) | Hydrogen peroxide + Reduced thioredoxin => 2 H2O + Oxidized thioredoxin | cytosol | 1.11.1.15, 1.11.1.16 | (EcolC_1196 and EcolC_4222) or (EcolC_1196 and EcolC_1095) or EcolC_1921 | -
Uricase | 2 H2O + O2 + Urate => Allantoin + CO2 + Hydrogen peroxide | cytosol | 1.7.3.3 | - | -
Flavodoxin reductase (NADPH) | Flavodoxin (oxidized) - obsolete + H+ + Nicotinamide adenine dinucleotide phosphate - reduced => Flavodoxin (reduced) - obsolete + Nicotinamide adenine dinucleotide phosphate | cytosol | 1.19.1.1 | (EcolC_2972 and EcolC_4094) or (EcolC_0814 and EcolC_4094) | -